enabled by CDC42 Scer
GO-CAM causal activity model. Organism: Saccharomyces cerevisiae S288C.
Gene products: CDC42

Activities:
1. activity of CDC42 [PMID 32556066]
   is causally upstream of or within step 2 (nuclear membrane organization) [PMID 32556066]

2. nuclear membrane organization
   occurs in: nuclear envelope [PMID 32556066]
Other statements:
- CDC42 (located in nuclear envelope) [PMID 32556066]